Relations of Homo sapiens MYO6 in Comparative Toxicogenomics Database, through Pathway Commons
Pathway Commons computed the links between genes from records about chemicals. Many just mean that two genes share a chemical or a treatment in the cited papers.

MYO6 has its expression controlled by FGF2 [PMID 37664457].
MYO6 is affected by (-)-epigallocatechin 3-gallate [PMID 22079256]; 2,3,7,8-tetrachlorodibenzodioxine [PMID 27913140, 34747641]; Arsenic Trioxide [PMID 17258074]; Bisphenol B [PMID 34186270]; Enterolactone [PMID 19167446]; Lactic Acid [PMID 30851411]; N(alpha)-methyl-L-tryptophan [PMID 31054353]; Selenium [PMID 19244175]; Vitamin E [PMID 19244175]; aflatoxin B1 [PMID 21641981]; all-trans-retinoic acid [PMID 21934132]; benzo[a]pyrene [PMID 21632981, 26238291, 27901495]; bicalutamide [PMID 15790403, 16631469]; bis(2-chloroethyl) sulfide [PMID 25102026]; bisphenol A [PMID 37567409]; bisphenol F [PMID 34186270]; cadmium dichloride [PMID 26472689]; caffeine [PMID 35688186]; cisplatin [PMID 27392435]; clorgyline [PMID 19691856]; cobalt dichloride [PMID 19376846]; coumestrol [PMID 19167446]; doxorubicin [PMID 29803840]; ethyl methanesulfonate [PMID 23649840]; formaldehyde [PMID 23649840].
MYO6 is affected by geraniol [PMID 27683099]; ivermectin [PMID 32959892]; methyl methanesulfonate [PMID 23649840]; paracetamol [PMID 22230336, 33387578]; potassium chromate [PMID 22079256]; quercetin [PMID 21632981]; sunitinib [PMID 31533062]; temozolomide [PMID 31758290]; thimerosal [PMID 27188386]; torcetrapib [PMID 23228038]; urethane [PMID 28818685]; valproic acid [PMID 19101580, 22045034, 23179753, 25979313, 27188386].